EC 1.2.4.4: 3-methyl-2-oxobutanoate dehydrogenase (2-methylpropanoyl-transferring) (BRENDA) (part 2 of 6)
Reaction: 3-methyl-2-oxobutanoate + [dihydrolipoyllysine-residue (2-methylpropanoyl)transferase] lipoyllysine = [dihydrolipoyllysine-residue (2-methylpropanoyl)transferase] S-(2-methylpropanoyl)dihydrolipoyllysine + CO2

Substrates and products:
- E1 and E2 components of the complex act in tandem, the lipoic acid-bearing domain plays an important role in substrate channeling in oxidative decarboxylation of the branched chain alpha-ketoacids within the dehydrogenase multienzyme complex; Homo sapiens [Naik 2004]
- branched-chain alpha-keto acid dehydrogenase complex is essentially devoid of the constituent dihydrolipoamide dehydrogenase component (E3). The absence of E3 is associated with the low affinity of the subunit-binding domain of human BCKDC for hE3; Homo sapiens [Brautigam 2011]
- decarboxylation and acylation reaction proceeds in 4 reaction steps in the enzyme complex, involving the cofactor thiamine diphosphate and the lipoic acid-bearing domain of component E2, E1 undergoes an open-closed conformational change upon formation of the enzyme-substrate complex, overview; Thermus thermophilus, Thermus thermophilus HB8 / ATCC 27634 / DSM 579 [Nakai 2004]
- does not interact with human mitochondrial branched-chain aminotransferase isozymes; Rattus norvegicus [Islam 2007]
- enzyme probably is identical with EC 1.2.1.25; Rattus norvegicus, Bos taurus, Oryctolagus cuniculus [Randle 1987]
- flux-generating step for branched-chain amino acid catabolism; Homo sapiens [Brosnan 2006]
- multistep reaction of the enzyme complex, overview; Homo sapiens [Wynn 2004]
- overall reaction; Homo sapiens [Wynn 2003]
- the multienzyme complex catalyzes a thiamine diphosphate- and Mg2+-dependent oxidative decarboxylation of branched-chain keto acids with the formation of branched-chain acyl-CoA and reduction of NAD+ to NADH: R1R2CHCOCOOH + NAD+ + CoASH = R1R2CHCO-S-CoA + NADH + CO2, component E1 (EC 1.2.4.4, branched-chain keto acid dehydrogenase), component E2 (no EC number, branched-chain acyltransferase), component E3 (EC 1.8.1.4, dihydrolipoamide dehydrogenase), partial reactions catalyzed by the multienzyme complex: 1. R1R2CHCOCOOH + E1-(thiamine diphosphate) = E1-(thiamine diphosphate)-COHCHR1R2 + CO2, 2. E1(thiamine diphosphate)-C(OH)CHR1R2 + lipoyl-E2 = R1R2CHCO-SCoA + dihydrolipoyl-E2, 4. dihydrolipoyl-E2 + NAD+ = lipoyl-E2 + NADH; Rattus norvegicus, Bos taurus, Oryctolagus cuniculus [Randle 1987]
- the overall reaction proceeds in several steps of the components E1, E2, and E3, overview, conformation of the conserved phosphorylation loop, carrying 2 phosphorylation sites Ser292alpha andSer302alpha, is essential for recognition of lipoylated LBD to initiate E1b-catalyzed reductive acylation, E1b is regulated by reversible phosphorylation through the kinase of the multienzyme complex; Homo sapiens [Li 2004]
- 2-oxo-3-methylvalerate + CoA + NAD+ -> ?; Streptomyces sp., Streptomyces sp. M10 [Lee 2015]
- 2-oxo-4-methylthiobutanoate + NAD+ + CoA -> 3-methylthiopropionyl-CoA + NADH + CO2; Oryctolagus cuniculus, Saccharomyces cerevisiae [Paxton 1988, Sinclair 1993]
- 2-oxo-4-methylthiobutanoate + NAD+ + CoA -> 3-methylthiopropionyl-CoA + NADH + CO2 (38% of the activity with 3-methyl-2-oxobutanoate); Saccharomyces cerevisiae [Dickinson 2000]
- 2-oxo-isocaproate + [dihydrolipoyllysine-residue(2-methylpropanoyl)transferase]-lipoyllysine -> ? (overall reaction of the recombinant branched-chain alpha-keto acid dehydrogenase multienzyme complex BCKADH); Pseudomonas putida [Li 2003]
- 2-oxo-isocaproate + acyl-CoA + NAD+ -> ?; Streptomyces sp., Streptomyces sp. M10 [Lee 2015]
- 2-oxobutanoate + [dihydrolipoyllysine-residue (2-methylpropanoyl)transferase] lipoyllysine -> [dihydrolipoyllysine-residue (2-methylpropanoyl)transferase] S-(propanoyl)dihydrolipoyllysine + CO2; Rattus norvegicus, Bos taurus, Oryctolagus cuniculus, Pseudomonas aeruginosa [Randle 1987, Paxton 1988, Paxton 1986, McCully 1986]
- 2-oxobutanoate + [dihydrolipoyllysine-residue (2-methylpropanoyl)transferase] lipoyllysine -> [dihydrolipoyllysine-residue (2-methylpropanoyl)transferase] S-(propanoyl)dihydrolipoyllysine + CO2 (2-oxobutanoate); Bos taurus, Saccharomyces cerevisiae [Pettit 1978, Sinclair 1993]
- 2-oxobutanoate + [dihydrolipoyllysine-residue (2-methylpropanoyl)transferase] lipoyllysine -> [dihydrolipoyllysine-residue (2-methylpropanoyl)transferase] S-(propanoyl)dihydrolipoyllysine + CO2 (20% of the activity with 3-methyl-2-oxobutanoate); Saccharomyces cerevisiae [Dickinson 2000]
- 2-oxobutanoate + [dihydrolipoyllysine-residue (2-methylpropanoyl)transferase] lipoyllysine -> [dihydrolipoyllysine-residue (2-methylpropanoyl)transferase] S-(propanoyl)dihydrolipoyllysine + CO2 (50% of the activity with 3-methyl-2-oxobutanoate); Bos taurus [Pettit 1988]
- 2-oxoglutarate + CoA + NAD+ -> 3-carboxypropionyl-CoA + NADH + CO2; Oryctolagus cuniculus [Morrison 1983]
- 2-oxoglutarate + NAD+ + CoA -> 3-carboxypropionyl-CoA + NADH + CO2; Rattus norvegicus [Ono 1987]
- 2-oxoglutarate + NAD+ + CoA -> 3-carboxypropionyl-CoA + NADH + CO2 (no activity); Pseudomonas putida [Sokatch 1981]
- 2-oxoglutarate + NAD+ + CoA -> 3-carboxypropionyl-CoA + NADH + CO2 (poor substrate); Pseudomonas aeruginosa [McCully 1986]
- 2-oxoisovalerate + 2,6-dichlorophenol indophenol -> ? + CO2; Homo sapiens [Wynn 2003]
- 2-oxoisovalerate + 2,6-dichlorophenolindophenol + CoA -> ? + CO2 + reduced 2,6-dichlorophenolindophenol; Homo sapiens [Li 2007]
- 2-oxoisovalerate + [dihydrolipoyllysine-residue(2-methylpropanoyl)transferase] lipoyllysine -> ?; Homo sapiens [Wynn 2004]
- 2-oxoisovalerate + [dihydrolipoyllysine-residue(2-methylpropanoyl)transferase]-lipoyllysine -> ? (overall reaction of the recombinant branched-chain alpha-keto acid dehydrogenase multienzyme complex BCKADH); Pseudomonas putida [Li 2003]
- 2-oxoisovalerate + [dihydrolipoyllysine-residue(2-methylpropanoyl)transferase]-lipoyllysine -> ? + CO2; Homo sapiens [Li 2004]
- 2-oxoisovalerate + [dihydrolipoyllysine-residue(2-methylpropanoyl)transferase]-lipoyllysine -> [dihydrolipoyllysine-residue (2-methylpropanoyl)transferase] S-butanoyl-dihydrolipoyllysine + CO2 (overall reaction of the branched-chain alpha-keto acid dehydrogenase multienzyme complex BCKADH); Homo sapiens [Wynn 2003]
- 2-oxoisovalerate + acyl-CoA + NAD+ -> isobutyrate + CO2 + CoA + NADH + H+; Streptomyces sp., Streptomyces sp. M10 [Lee 2015]
- 2-oxoisovalerate + NAD+ -> ?; Rattus norvegicus [Knapik-Czajka 2014]
- 2-oxoisovalerate + NAD+ -> ? + NADH; Rattus norvegicus [Knapik-Czajka 2013]
- 2-oxopentanoate + NAD+ + CoA -> butanoyl-CoA + CO2 + NADH; Pseudomonas aeruginosa [McCully 1986]
- 3-methyl-2-oxobutanoate + [dihydrolipoyllysine-residue (2-methylpropanoyl)transferase] lipoyllysine -> [dihydrolipoyllysine-residue (2-methylpropanoyl)transferase] S-(2-methylpropanoyl)dihydrolipoyllysine + CO2; Rattus norvegicus, Bos taurus, Oryctolagus cuniculus, Pseudomonas aeruginosa, Pseudomonas putida, Pseudomonas putida PpG2, Vigna radiata, Saccharomyces cerevisiae, Thermoplasma acidophilum, Homo sapiens [Randle 1987, Lau 1990, Sokatch 1988, Chuang 1988, Paxton 1988, Pettit 1988, Danner 1988, Johnson 1972, Parker 1978a, Pettit 1978, Danner 1979, Sokatch 1981, Ono 1987, Shimomura 1987, Paxton 1986, McCully 1986, Morrison 1983, Paxton 1982, Danner 1980, Gerbling 1988, Parker 1978c, Sinclair 1993, Dickinson 2000, Zhao 1994, Hawes 1995]
- 3-methyl-2-oxobutanoate + [dihydrolipoyllysine-residue (2-methylpropanoyl)transferase] lipoyllysine -> [dihydrolipoyllysine-residue (2-methylpropanoyl)transferase] S-(2-methylpropanoyl)dihydrolipoyllysine + CO2; further papers [Heath 2007, Kang 2008]
- 3-methyl-2-oxopentanoate + [dihydrolipoyllysine-residue (2-methylpropanoyl)transferase] lipoyllysine -> [dihydrolipoyllysine-residue (2-methylpropanoyl)transferase] S-(2-methylbutanoyl)dihydrolipoyllysine + CO2; Rattus norvegicus, Bos taurus, Oryctolagus cuniculus, Pseudomonas putida, Pseudomonas aeruginosa, Saccharomyces cerevisiae, Thermoplasma acidophilum [Randle 1987, Paxton 1988, Pettit 1988, Danner 1988, Johnson 1972, Pettit 1978, Danner 1979, Sokatch 1981, Ono 1987, Shimomura 1987, McCully 1986, Morrison 1983, Paxton 1982, Danner 1980, Parker 1978c, Sinclair 1993, Heath 2007]
- 3-methyl-2-oxopentanoate + [dihydrolipoyllysine-residue (2-methylpropanoyl)transferase] lipoyllysine -> [dihydrolipoyllysine-residue (2-methylpropanoyl)transferase] S-(2-methylbutanoyl)dihydrolipoyllysine + CO2 (38% of the activity with 3-methyl-2-oxobutanoate); Saccharomyces cerevisiae [Dickinson 2000]
- 3-methyl-2-oxopentanoate + [dihydrolipoyllysine-residue (2-methylpropanoyl)transferase] lipoyllysine -> [dihydrolipoyllysine-residue (2-methylpropanoyl)transferase] S-(2-methylbutanoyl)dihydrolipoyllysine + CO2 (D-3-methyl-2-oxopentanoate and L-3-methyl-2-oxopentanoate); Bos taurus [Parker 1978a]
- 3-methyl-2-oxopentanoate + [dihydrolipoyllysine-residue(2-methylpropanoyl)transferase]-lipoyllysine <=> [dihydrolipoyllysine-residue (2-methylpropanoyl)transferase] S-(2-methylbutanoyl)dihydrolipoyllysine + CO2; Thermus thermophilus, Thermus thermophilus HB8 / ATCC 27634 / DSM 579 [Nakai 2004]
- 4-methyl-2-oxopentanoate + [dihydrolipoyllysine-residue(2-methylpropanoyl)transferase]-lipoyllysine <=> [dihydrolipoyllysine-residue (2-methylpropanoyl)transferase] S-(3-methylbutanoyl)dihydrolipoyllysine + CO2; Thermus thermophilus, Thermus thermophilus HB8 / ATCC 27634 / DSM 579 [Nakai 2004]
- 4-methyl-2-oxopentanoate + NAD+ + CoA -> 3-methylbutanoyl-CoA + CO2 + NADH; Rattus norvegicus, Bos taurus, Oryctolagus cuniculus, Pseudomonas putida, Vigna radiata, Saccharomyces cerevisiae, Enterococcus faecalis, Thermoplasma acidophilum [Randle 1987, Chuang 1988, Paxton 1988, Pettit 1988, Danner 1988, Johnson 1972, Parker 1978a, Pettit 1978, Danner 1979, Sokatch 1981, Ono 1987, Shimomura 1987, Morrison 1983, Paxton 1982, Danner 1980, Gerbling 1988, Parker 1978c, Sinclair 1993, Ward 1999, Hawes 1995, Heath 2007]
- 4-methyl-2-oxopentanoate + NAD+ + CoA -> 3-methylbutanoyl-CoA + CO2 + NADH (38% of the activity with 3-methyl-2-oxobutanoate); Saccharomyces cerevisiae [Dickinson 2000]
- acyl-E1b-thiamine diphosphate + lipoyl-[lipoic acid-bearing domain] -> 2-oxo-acyl-S-lipoyl-[lipoic acid-bearing domain] + E1b-thiamine diphosphate (reductive acylation of lipoyl-LBD); Homo sapiens [Wynn 2003]
- E1b-thiamine diphosphate + 2-oxo-acid -> E1b-thiamine diphosphate-acyl + CO2 (decarboxylation, His146beta' and His291alpha are involved); Homo sapiens [Wynn 2003]
- pyruvate + NAD+ + CoA -> acetyl-CoA + CO2 + NADH; Rattus norvegicus, Bos taurus, Oryctolagus cuniculus, Thermoplasma acidophilum [Randle 1987, Chuang 1988, Pettit 1978, Ono 1987, Shimomura 1987, Paxton 1986, Paxton 1982, Heath 2007]
- pyruvate + NAD+ + CoA -> acetyl-CoA + CO2 + NADH (20% of the activity with 3-methyl-2-oxobutanoate); Bos taurus [Pettit 1988]
- pyruvate + NAD+ + CoA -> acetyl-CoA + CO2 + NADH (no activity); Pseudomonas putida [Sokatch 1981]
- pyruvate + NAD+ + CoA -> acetyl-CoA + CO2 + NADH (poor substrate); Pseudomonas aeruginosa [McCully 1986]

Cofactors:
- CoA; Bos taurus, Homo sapiens, Pseudomonas putida, Rattus norvegicus, Pseudomonas aeruginosa, Oryctolagus cuniculus, Ovis aries, Vigna radiata, Saccharomyces cerevisiae, Streptomyces avermitilis, Enterococcus faecalis, Arabidopsis thaliana, Mus musculus, Escherichia coli [Reed 1985, Aevarsson 2000, Sykes 1987, Sykes 1988, Chuang 1990, Nobukuni 1990, Lau 1990, Harris 1988, Argiles 1989, Sokatch 1988, Chuang 1988, Paxton 1988, Pettit 1988, Cook 1988, Danner 1988, Beggs 1988, Pettit 1978, Danner 1979, Sokatch 1981, Ono 1987, Shimomura 1987, Goodwin 1987, Paxton 1986, McCully 1986, Morrison 1983]
- CoA; further papers [Paxton 1982, Paul 1982, Danner 1980, Gerbling 1988, Parker 1978b, Danner 1975, Parker 1978c, Sinclair 1993, Hester 2000, Denoya 1995, Ward 1999, Zhao 1994, Hester 1995, Aevarsson 1999, Fujiki 2000, Hawes 1995, Wynn 1998, Odessey 1982, Matsumoto 2010, Skvorak 2009b, Brautigam 2011, Kumaran 2013]
- CoA (Km: 0.0071 mM in the reaction with 4-methyl-2-oxopentanoate, Km: 0.009 mM in the reaction with 3-methyl-2-oxobutanoate, Km: 0.007 in the reaction with DL-3-methyl-2-oxopentanoate); Bos taurus [Parker 1978a]
- CoA (Km: 0.064 mM); Bos taurus [Johnson 1972]
- CoA (extraordinarily tightly bound); Saccharomyces cerevisiae [Dickinson 2000]
- CoA (the multienzyme complex catalyzes a thiamine diphosphate- and Mg2+-dependent oxidative decarboxylation of branched-chain keto acids with the formation of branched-chain acyl-CoA and reduction of NAD+ to NADH: R1R2CHCOCOOH + NAD+ + CoASH = R1R2CHCO-S-CoA + NADH + CO2, component E1 (EC 1.2.4.4, branched-chain keto acid dehydrogenase), component E2 (no EC number, branched-chain acyltransferase), component E3 (EC 1.8.1.4, dihydrolipoamide dehydrogenase), partial reactions catalyzed by the multienzyme complex: 1. R1R2CHCOCOOH + E1-(thiamine diphosphate) = E1-(thiamine diphosphate)-COHCHR1R2 + CO2, 2. E1-(thiamine diphosphate)-COHCHR1R2 + lipoyl-E2 = R1R2CHCO-SCoA + dihydrolipoyl-E2, 4. dihydrolipoyl-E2 + NAD+ = lipoyl-E2 + NADH); Rattus norvegicus, Bos taurus, Oryctolagus cuniculus [Randle 1987]
- FAD; Escherichia coli [Kumaran 2013]
- NAD+; Bos taurus, Homo sapiens, Pseudomonas putida, Rattus norvegicus, Pseudomonas aeruginosa, Oryctolagus cuniculus, Ovis aries, Vigna radiata, Saccharomyces cerevisiae, Streptomyces avermitilis, Enterococcus faecalis, Arabidopsis thaliana, Thermoplasma acidophilum, Mus musculus, Escherichia coli [Reed 1985, Aevarsson 2000, Sykes 1987, Sykes 1988, Chuang 1990, Nobukuni 1990, Lau 1990, Harris 1988, Argiles 1989, Sokatch 1988, Chuang 1988, Paxton 1988, Pettit 1988, Cook 1988, Danner 1988, Beggs 1988, Johnson 1972, Pettit 1978, Danner 1979, Sokatch 1981, Ono 1987, Shimomura 1987, Goodwin 1987, Paxton 1986, McCully 1986]
- NAD+; further papers [Morrison 1983, Paxton 1982, Paul 1982, Danner 1980, Gerbling 1988, Parker 1978b, Danner 1975, Parker 1978c, Sinclair 1993, Dickinson 2000, Hester 2000, Denoya 1995, Ward 1999, Zhao 1994, Hester 1995, Aevarsson 1999, Fujiki 2000, Hawes 1995, Wynn 1998, Odessey 1982, Heath 2007, Kang 2008, Matsumoto 2010, Skvorak 2009b, Knapik-Czajka 2013]
- NAD+; further papers [Brautigam 2011, Tso 2013, Kumaran 2013, Kadota 2013]
- NAD+ (Km: 0.109 mM in the reaction with 4-methyl-2-oxopentanoate, Km: 0.126 mM in the reaction with 3-methyl-2-oxobutanoate, Km: 0.101 mM in the reaction with DL-3-methyl-2-oxobutanoate); Bos taurus [Parker 1978a]
- NAD+ (the multienzyme complex catalyzes a thiamine diphosphate- and Mg2+-dependent oxidative decarboxylation of branched-chain keto acids with the formation of branched-chain acyl-CoA and reduction of NAD+ to NADH: R1R2CHCOCOOH + NAD+ + CoASH = R1R2CHCO-S-CoA + NADH + CO2, component E1 (EC 1.2.4.4, branched-chain keto acid dehydrogenase), component E2 (no EC number, branched-chain acyltransferase), component E3 (EC 1.8.1.4, dihydrolipoamide dehydrogenase), partial reactions catalyzed by the multienzyme complex: 1. R1R2CHCOCOOH + E1-(thiamine diphosphate) = E1-(thiamine diphosphate)-COHCHR1R2 + CO2, 2. E1-(thiamine diphosphate)-COHCHR1R2 + lipoyl-E2 = R1R2CHCO-SCoA + dihydrolipoyl-E2, 4. dihydrolipoyl-E2 + NAD+ = lipoyl-E2 + NADH); Rattus norvegicus, Bos taurus, Oryctolagus cuniculus [Randle 1987]
- thiamine diphosphate; Homo sapiens, Escherichia coli [Machius 2006, Kumaran 2013]
- thiamine diphosphate (bound to E1b component, binding kinetics, wild-type and mutant E1b components); Homo sapiens [Wynn 2003]
- thiamine diphosphate (bound to E1b component, dissociation constants of recombinant wild-type and mutant E1b components); Homo sapiens [Wynn 2004]
- thiamine diphosphate (bound to complex component E1, involved in substrate recognition); Thermus thermophilus [Nakai 2004]
- thiamine diphosphate (bound to component E1, heterotetrameric cofactor binding fold, cofactor binding prevents phosphorylation of E1b and inactivates it by inducing a disorder-to-order transition of the conserved phosphorylation loop carrying 2 phosphorylation sites Ser292alpha andSer302alpha, cross-talk between thiamine diphosphate and the phosphorylation loop conformation as a feed-forward switch for th complex reaction); Homo sapiens [Li 2004]
- thiamine diphosphate (dependent); Homo sapiens [Li 2007]

Metals and ions:
- Ca2+ (required); Bos taurus [Johnson 1972]
- Mg2+; Homo sapiens [Wynn 2003]
- Mg2+ (Km: 0.0042 mM in the reaction with 4-methyl-2-oxopentanoate); Bos taurus [Parker 1978a]
- Mg2+ (required); Rattus norvegicus, Bos taurus, Oryctolagus cuniculus, Pseudomonas putida, Pseudomonas aeruginosa, Thermus thermophilus, Escherichia coli [Randle 1987, Chuang 1988, Johnson 1972, Parker 1978a, Sokatch 1981, McCully 1986, Nakai 2004, Kumaran 2013]
- Mg2+ (required for the binding of cofactor thiamine diphosphate to component E1b, Mn2+ can substitute); Homo sapiens [Li 2004]
- phosphate (required); Bos taurus [Johnson 1972]

References:
[Reed 1985] Reed, L.J.; Damuni, Z.; Merryfield, M.L. Regulation of mammalian pyruvate and branched-chain alpha-keto acid dehydrogenase complexes by phosphorylation-dephosphorylation (1985), Curr. Top. Cell. Regul., 27, 41-49.
[Aevarsson 2000] Aevarsson, A.; Chuang, J.L.; Wynn, R.M.; Turley, S.; Chuang, D.T.; Hol, W.G.J. Crystal structure of human branched-chain alpha-ketoacid dehydrogenase and the molecular basis of multienzyme complex deficiency in maple syrup urine disease (2000), Structure, 8, 277-291.
[Randle 1987] Randle, P.J.; Patston, P.A.; Espinal, J. Branched-chain ketoacid dehydrogenase (1987), The Enzymes, 3rd Ed. (Boyer, P. D. , ed. ), 18, 97-121.
[Sykes 1987] Sykes, P.J.; Burns, G.; Menard, J.; Hatter, K.; Sokatch, J.R. Molecular cloning of genes encoding branched-chain keto acid dehydrogenase of Pseudomonas putida (1987), J. Bacteriol., 169, 1619-1625.
[Sykes 1988] Sykes, P.J.; Sokatch, J.R. Cloning of genes for branched-chain keto acid dehydrogenase in Pseudomonas putida (1988), Methods Enzymol., 166, 350-359.
[Chuang 1990] Chuang, J.L.; Cox, R.P.; Chuang, D.T. Molecular cloning of the mature E1b-beta subunit of human branched-chain alpha-keto acid dehydrogenase complex (1990), FEBS Lett., 262, 305-309.
[Nobukuni 1990] Nobukuni, Y.; Mitsubuchi, H.; Endo, F.; Asaka, J.; Oyama, R.; Titani, K.; Matsuda, I. Isolation and characterization of a complementary DNA clone coding for the E1 beta subunit of the bovine branched-chain alpha-ketoacid dehydrogenase complex: complete amino acid sequence of the precursor protein and its proteolytic processing (1990), Biochemistry, 29, 1154-1160.
[Lau 1990] Lau, K.S.; Cooper, A.J.L.; Chuang, D.T. Inhibition of the bovine branched-chain 2-oxo acid dehydrogenase complex and its kinase by arylidenepyruvates (1990), Biochim. Biophys. Acta, 1038, 360-366.
[Harris 1988] Harris, R.A.; Kuntz, M.J.; Simpson, R. Inhibition of branched-chain alpha-keto acid dehydrogenase kinase by alpha-chloroisocaproate (1988), Methods Enzymol., 166, 114-123.
[Argiles 1989] Argiles, J.M.; Lopez-Soriano, F.J. Oxidation of branched-chain amino acids in tumor-bearing rats (1989), Biochem. Soc. Trans., 17, 1044-1045.
[Sokatch 1988] Sokatch, J.R. Purification of branched-chain keto acid dehydrogenase and lipoamide dehydrogenase-valine from Pseudomonas (1988), Methods Enzymol., 166, 342-350.
[Chuang 1988] Chuang, D.T. Assays for E1 and E2 components of the branched-chain keto acid dehydrogenase complex (1988), Methods Enzymol., 166, 146-154.
[Paxton 1988] Paxton, R. Branched-chain alpha-keto acid dehydrogenase and its kinase from rabbit liver and heart (1988), Methods Enzymol., 166, 313-320.
[Pettit 1988] Pettit, F.H.; Reed, L.J. Branched-chain alpha-keto acid dehydrogenase complex from bovine kidney (1988), Methods Enzymol., 166, 309-312.
[Cook 1988] Cook, K.G.; Yeaman, S.J. Purification, resolution, and reconstitution of branched-chain 2-keto acid dehydrogenase complex from bovine kidney (1988), Methods Enzymol., 166, 303-308.
[Danner 1988] Danner, D.J.; Heffelfinger, S.C. Isolation of branched-chain alpha-keto acid dehydrogenase as active complex from bovine liver (1988), Methods Enzymol., 166, 298-302.
[Beggs 1988] Beggs, M.; Randle, P.J. Activity of branched-chain 2-oxo acid dehydrogenase complex in rat liver mitochondria and in rat liver (1988), Biochem. J., 256, 929-934.
[Johnson 1972] Johnson, W.A.; Connelly, J.L. Cellular localization and characterization of bovine liver branched-chain -keto acid dehydrogenases (1972), Biochemistry, 11, 1967-1973.
[Parker 1978a] Parker, P.J.; Randle, P.J. Partial purification and properties of branched-chain 2-oxo acid dehydrogenase of ox liver (1978), Biochem. J., 171, 751-757.
[Pettit 1978] Pettit, F.H.; Yeaman, S.J.; Reed, L.J. Purification and characterization of branched chain alpha-keto acid dehydrogenase complex of bovine kidney (1978), Proc. Natl. Acad. Sci. USA, 75, 4881-4885.
[Danner 1979] Danner, D.J.; Katz Lemmon, S.; Besharse, J.C.; Elsas, L.J. Purification and characterization of branched chain alpha-ketoacid dehydrogenase from bovine liver mitochondria (1979), J. Biol. Chem., 254, 5522-5526.
[Sokatch 1981] Sokatch, J.R.; McCully, V.; Roberts, C.M. Purification of a branched-chain keto acid dehydrogenase from Pseudomonas putida (1981), J. Bacteriol., 148, 647-652.
[Ono 1987] Ono, K.; Hakozaki, M.; Kimura, A.; Kochi, H. Purification, resolution, and reconstitution of rat liver branched-chain alpha-keto acid dehydrogenase complex (1987), J. Biochem., 101, 19-27.
[Shimomura 1987] Shimomura, Y.; Paxton, R.; Ozawa, T.; Harris, R.A. Purification of branched chain alpha-ketoacid dehydrogenase complex from rat liver (1987), Anal. Biochem., 163, 74-78.
[Goodwin 1987] Goodwin, G.W.; Gibboney, W.; Paxton, R.; Harris, R.A.; Lemons, J.A. Activities of branched-chain amino acid aminotransferase and branched-chain 2-oxo acid dehydrogenase complex in tissues of maternal and fetal sheep (1987), Biochem. J., 242, 305-308.
[Paxton 1986] Paxton, R.; Scislowski, P.W.D.; Davis, E.J.; Harris, R.A. Role of branched-chain 2-oxo acid dehydrogenase and pyruvate dehydrogenase in 2-oxobutyrate metabolism (1986), Biochem. J., 234, 295-303.
[McCully 1986] McCully, V.; Burns, G.; Sokatch, J.R. Resolution of branched-chain oxo acid dehydrogenase complex of Pseudomonas aeruginosa PAO (1986), Biochem. J., 233, 737-742.
[Morrison 1983] Morrison, E.Y.S.A.; Mullings, K. Isolation of a branched chain alpha-keto acid dehydrogenase from rabbit liver (1983), Biochim. Biophys. Acta, 755, 225-228.
[Paxton 1982] Paxton, R.; Harris, R.A. Isolation of rabbit liver branched chain alpha-ketoacid dehydrogenase and regulation by phosphorylation (1982), J. Biol. Chem., 257, 14433-14439.
[Paul 1982] Paul, H.S.; Adibi, S.A. Activation of hepatic branched chain alpha-keto acid dehydrogenase by a skeletal muscle factor (1982), J. Biol. Chem., 257, 12581-12588.
[Danner 1980] Danner, D.J.; Lemmon, S.K.; Elsas, L.J. Stabilization of mammalian liver branched-chain alpha-ketoacid dehydrogenase by thiamin pyrophosphate (1980), Arch. Biochem. Biophys., 202, 23-28.
[Gerbling 1988] Gerbling, H.; Gerhardt, B. Oxidative decarboxylation of branched-chain 2-oxo fatty acids by higher plant peroxisomes (1988), Plant Physiol., 88, 13-15.
[Parker 1978b] Parker, P.J.; Randle, P.J. Inactivation of rat heart branched-chain 2-oxoacid dehydrogenase complex by adenosine triphosphate (1978), FEBS Lett., 95, 153-156.
[Danner 1975] Danner, D.J.; Davidson, E.D.; Elsas, L.J. Thiamine increases the specific activity of human liver branched chain alpha-ketoacid dehydrogenase (1975), Nature, 254, 529-530.
[Parker 1978c] Parker, P.J.; Randle, P.J. Branched chain 2-oxo-acid dehydrogenase complex of rat liver (1978), FEBS Lett., 90, 183-186.
[Sinclair 1993] Sinclair, D.A.; Dawes, I.W.; Dickinson, J.R. Purification and characterization of the branched chain alpha-ketoacid dehydrogenase complex from Saccharomyces cerevisiae (1993), Biochem. Mol. Biol. Int., 31, 911-922.
[Dickinson 2000] Dickinson, J.R. Branched-chain keto acid dehydrogenase of yeast (2000), Methods Enzymol., 324, 389-398.
[Hester 2000] Hester, K.L.; Luo, J.; Sokatch, J.R. Purification of Pseudomonas putida branched-chain keto acid dehydrogenase E1 component (2000), Methods Enzymol., 324, 129-138.
[Denoya 1995] Denoya, C.D.; Fedechko, R.W.; Hafner, E.W.; McArthur, H.A.; Morgenstern, M.R.; Skinner, D.D.; Stutzman-Engwall, K.; Wax, R.G.; Wernau, W.C. A second branched-chain alpha-keto acid dehydrogenase gene cluster (bkdFGH) from Streptomyces avermitilis: its relationship to avermectin biosynthesis and the construction of a bkdF mutant suitable for the production of novel antiparasitic avermectins (1995), J. Bacteriol., 177, 3504-3511.
[Ward 1999] Ward, D.E.; Ross, R.P.; Van der Weijden, C.C.; Snoep, J.L.; Claiborne, A.L. Catabolism of branched-chain alpha-keto acids in Enterococcus faecalis: the bkd gene cluster, enzymes, and metabolic route (1999), J. Bacteriol., 181, 5433-5442.
[Zhao 1994] Zhao, Y.; Hawes, J.; Popov, K.M.; Jaskiewicz, J.; Shimomura, Y.; Crabb, D.W.; Harris, R.A. Site-directed mutagenesis of phosphorylation sites of the branched chain alpha-ketoacid dehydrogenase complex (1994), J. Biol. Chem., 269, 18583-18587.
[Hester 1995] Hester, K.; Luo, J.; Burns, B.; Braswell, E.H.; Sokatch, J.R. Purification of active E1alpha2beta2 of Pseudomonas putida branched-chain-oxoacid dehydrogenase (1995), Eur. J. Biochem., 233, 828-836.
[Aevarsson 1999] Aevarsson, A.; Seger, K.; Turley, S.; Sokatch, J.R.; Hol, W.G.J. Crystal structure of 2-oxoisovalerate dehydrogenase and the architecture of 2-oxo acid dehydrogenase multienzyme complexes (1999), Nat. Struct. Biol., 6, 785-792.
[Fujiki 2000] Fujiki, Y.; Sato, T.; Ito, M.; Watanabe, A. Isolation and characterization of cDNA clones for the E1beta and E2 subunits of the branched-chain alpha-ketoacid dehydrogenase complex in Arabidopsis (2000), J. Biol. Chem., 275, 6007-6013.
[Hawes 1995] Hawes, J.W.; Schnepf, R.J.; Jenkins, A.E.; Shimomura, Y.; Popov, K.M.; Harris, R.A. Roles of amino acid residues surrounding phosphorylation site 1 and branched-chain alpha-ketoacid dehydrogenase (BCKDH) in catalysis and phosphorylation site recognition by BCKDH kinase (1995), J. Biol. Chem., 270, 31071-31076.
[Wynn 1998] Wynn, R.M.; Davie, J.R.; Chuang, J.L.; Cote, C.D.; Chuang, D.T. Impaired assembly of E1 decarboxylase of the branched-chain alpha-ketoacid dehydrogenase complex in type IA maple syrup urine disease (1998), J. Biol. Chem., 273, 13110-13118.
[Odessey 1982] Odessey, R. Purification of rat kidney branched-chain oxo acid dehydrogenase complex with endogenous kinase activity (1982), Biochem. J., 204, 353-356.
[Wynn 2003] Wynn, R.M.; Machius, M.; Chuang, J.L.; Li, J.; Tomchick, D.R.; Chuang, D.T. Roles of His291-alpha and His146-beta' in the reductive acylation reaction catalyzed by human branched-chain alpha-ketoacid dehydrogenase: refined phosphorylation loop structure in the active site (2003), J. Biol. Chem., 278, 43402-43410.
[Li 2004] Li, J.; Wynn, R.M.; Machius, M.; Chuang, J.L.; Karthikeyan, S.; Tomchick, D.R.; Chuang, D.T. Cross-talk between thiamin diphosphate binding and phosphorylation loop conformation in human branched-chain alpha-keto acid decarboxylase/dehydrogenase (2004), J. Biol. Chem., 279, 32968-32978.
[Nakai 2004] Nakai, T.; Nakagawa, N.; Maoka, N.; Masui, R.; Kuramitsu, S.; Kamiya, N. Ligand-induced conformational changes and a reaction intermediate in branched-chain 2-oxo acid dehydrogenase (E1) from Thermus thermophilus HB8, as revealed by X-ray crystallography (2004), J. Mol. Biol., 337, 1011-1033.
[Li 2003] Li, L.; Thipyapong, P.; Breeden, D.C.; Steffens, J.C. Overexpression of a bacterial branched-chain alpha-keto acid dehydrogenase complex in Arabidopsis results in accumulation of branched-chain acyl-CoAs and alteration of free amino acid composition in seeds (2003), Plant Sci., 165, 1213-1219.
[Naik 2004] Naik, M.T.; Huang, T.H. Conformational stability and thermodynamic characterization of the lipoic acid bearing domain of human mitochondrial branched chain alpha-ketoacid dehydrogenase (2004), Protein Sci., 13, 2483-2492.
[Wynn 2004] Wynn, R.M.; Kato, M.; Machius, M.; Chuang, J.L.; Li, J.; Tomchick, D.R.; Chuang, D.T. Molecular mechanism for regulation of the human mitochondrial branched-chain alpha-ketoacid dehydrogenase complex by phosphorylation (2004), Structure, 12, 2185-2196.
[Brosnan 2006] Brosnan, J.T.; Brosnan, M.E. Branched-chain amino acids: enzyme and substrate regulation (2006), J. Nutr., 136, 207S-211S.
[Machius 2006] Machius, M.; Wynn, R.M.; Chuang, J.L.; Li, J.; Kluger, R.; Yu, D.; Tomchick, D.R.; Brautigam, C.A.; Chuang, D.T. A versatile conformational switch regulates reactivity in human branched-chain alpha-ketoacid dehydrogenase (2006), Structure, 14, 287-298.
[Heath 2007] Heath, C.; Posner, M.G.; Aass, H.C.; Upadhyay, A.; Scott, D.J.; Hough, D.W.; Danson, M.J. The 2-oxoacid dehydrogenase multi-enzyme complex of the archaeon Thermoplasma acidophilum - recombinant expression, assembly and characterization (2007), FEBS J., 274, 5406-5415.
[Kang 2008] Kang, H.; Lee, S.K.; Cho, S.W.; Lee, S.H.; Kwack, K. Branched chain alpha-keto acid dehydrogenase, E1-beta subunit gene is associated with premature ovarian failure (2008), Fertil. Steril., 89, 728-731.
[Islam 2007] Islam, M.M.; Wallin, R.; Wynn, R.M.; Conway, M.; Fujii, H.; Mobley, J.A.; Chuang, D.T.; Hutson, S.M. A novel branched-chain amino acid metabolon. Protein-protein interactions in a supramolecular complex (2007), J. Biol. Chem., 282, 11893-11903.
[Li 2007] Li, J.; Machius, M.; Chuang, J.L.; Wynn, R.M.; Chuang, D.T. The two active sites in human branched-chain alpha-keto acid dehydrogenase operate independently without an obligatory alternating-site mechanism (2007), J. Biol. Chem., 282, 11904-11913.
[Matsumoto 2010] Matsumoto, H.; Akita, K.; Sakai, R.; Shimomura, Y. Analysis of branched-chain alpha-keto acid dehydrogenase complex activity in rat tissues using alpha-keto[1-13C]isocaproate as substrate (2010), Anal. Biochem., 399, 1-6.
[Skvorak 2009b] Skvorak, K.J.; Paul, H.S.; Dorko, K.; Marongiu, F.; Ellis, E.; Chace, D.; Ferguson, C.; Gibson, K.M.; Homanics, G.E.; Strom, S.C. Hepatocyte transplantation improves phenotype and extends survival in a murine model of intermediate maple syrup urine disease (2009), Mol. Ther., 17, 1266-1273.
[Knapik-Czajka 2013] Knapik-Czajka, M. Stimulation of rat liver branched-chain alpha-keto acid dehydrogenase activity by low doses of bezafibrate (2013), Toxicology, 306, 101-107.
[Brautigam 2011] Brautigam, C.A.; Wynn, R.M.; Chuang, J.L.; Naik, M.T.; Young, B.B.; Huang, T.H.; Chuang, D.T. Structural and thermodynamic basis for weak interactions between dihydrolipoamide dehydrogenase and subunit-binding domain of the branched-chain alpha-ketoacid dehydrogenase complex (2011), J. Biol. Chem., 286, 23476-23488.
[Knapik-Czajka 2014] Knapik-Czajka, M. Simvastatin increases liver branched-chain alpha-ketoacid dehydrogenase activity in rats fed with low protein diet (2014), Toxicology, 325, 107-114.
[Tso 2013] Tso, S.C.; Qi, X.; Gui, W.J.; Chuang, J.L.; Morlock, L.K.; Wallace, A.L.; Ahmed, K.; Laxman, S.; Campeau, P.M.; Lee, B.H.; Hutson, S.M.; Tu, B.P.; Williams, N.S.; Tambar, U.K.; Wynn, R.M.; Chuang, D.T. Structure-based design and mechanisms of allosteric inhibitors for mitochondrial branched-chain alpha-ketoacid dehydrogenase kinase (2013), Proc. Natl. Acad. Sci. USA, 110, 9728-9733.
[Lee 2015] Lee, D.W.; Ng, B.G.; Kim, B.S. Increased valinomycin production in mutants of Streptomyces sp. M10 defective in bafilomycin biosynthesis and branched-chain alpha-keto acid dehydrogenase complex expression (2015), J. Ind. Microbiol. Biotechnol., 42, 1507-1517.
[Kumaran 2013] Kumaran, S.; Patel, M.S.; Jordan, F. Nuclear magnetic resonance approaches in the study of 2-oxo acid dehydrogenase multienzyme complexes - a literature review (2013), Molecules, 18, 11873-11903.
[Kadota 2013] Kadota, Y.; Toyoda, T.; Kitaura, Y.; Adams, S.H.; Shimomura, Y. Regulation of hepatic branched-chain alpha-ketoacid dehydrogenase complex in rats fed a high-fat diet (2013), Obes. Res. Clin. Pract., 7, e439-e444.